Biosynthesis of secondary metabolites in Rhodotorula toruloides (part 4 of 4)
Subsystem of rhto, a genome-scale metabolic model of Rhodotorula toruloides. It holds 555 reactions and 273 genes.

435. PA phosphatase (1-16:1, 2-18:1), ER membrane (r_2347), EC 3.1.3.4
   H2O + phosphatidate (1-16:1, 2-18:1) => phosphate + diglyceride (1-16:1, 2-18:1)  (endoplasmic reticulum membrane)
   Genes: RHTO_04894
   Note: Included by getModelFromHomology

436. DAG kinase (1-16:1, 2-18:1), ER membrane (r_2517), EC 2.7.1.174
   diglyceride (1-16:1, 2-18:1) + CTP => H+ + phosphatidate (1-16:1, 2-18:1) + CDP  (endoplasmic reticulum membrane)
   Genes: RHTO_06970
   Note: Included by getModelFromHomology

437. CDP-diacylglycerol synthase (1-16:1, 2-18:1), ER membrane (r_2437), EC 2.7.7.41
   H+ + phosphatidate (1-16:1, 2-18:1) + CTP <=> diphosphate + CDP-diacylglycerol (1-16:1, 2-18:1)  (endoplasmic reticulum membrane)
   Genes: RHTO_01718
   Note: Included by getModelFromHomology

438. PS synthase (1-16:1, 2-18:1), ER membrane (r_2451), EC 2.7.8.8
   CDP-diacylglycerol (1-16:1, 2-18:1) + L-serine => H+ + CMP + phosphatidyl-L-serine (1-16:1, 2-18:1)  (endoplasmic reticulum membrane)
   Genes: RHTO_00574
   Note: Included by getModelFromHomology

439. ethanolaminephosphotransferase (1-16:1, 2-18:1), ER membrane (r_2525), EC 2.7.8.1, 2.7.8.2
   diglyceride (1-16:1, 2-18:1) + CDP-ethanolamine => H+ + CMP + phosphatidylethanolamine (1-16:1, 2-18:1)  (endoplasmic reticulum membrane)
   Genes: RHTO_00276
   Note: Included by getModelFromHomology

440. PE methyltransferase (1-16:1, 2-18:1), ER membrane (r_2493), EC 2.1.1.17, 2.1.1.71
   S-adenosyl-L-methionine + phosphatidylethanolamine (1-16:1, 2-18:1) => H+ + S-adenosyl-L-homocysteine + phosphatidyl-N-methylethanolamine (1-16:1, 2-18:1)  (endoplasmic reticulum membrane)
   Genes: RHTO_03719 or RHTO_03783
   Note: Included by getModelFromHomology

441. phosphatidyl-N-methylethanolamine methyltransferase (1-16:1, 2-18:1), ER membrane (r_2501), EC 2.1.1.17, 2.1.1.71
   S-adenosyl-L-methionine + phosphatidyl-N-methylethanolamine (1-16:1, 2-18:1) => H+ + S-adenosyl-L-homocysteine + phosphatidyl-N,N-dimethylethanolamine (1-16:1, 2-18:1)  (endoplasmic reticulum membrane)
   Genes: RHTO_03783
   Note: Included by getModelFromHomology

442. phosphatidyl-N,N-dimethylethanolamine methyltransferase (1-16:1, 2-18:1), ER membrane (r_2509), EC 2.1.1.17, 2.1.1.71
   S-adenosyl-L-methionine + phosphatidyl-N,N-dimethylethanolamine (1-16:1, 2-18:1) => H+ + S-adenosyl-L-homocysteine + phosphatidylcholine (1-16:1, 2-18:1)  (endoplasmic reticulum membrane)
   Genes: RHTO_03783
   Note: Included by getModelFromHomology

443. cholinephosphotransferase (1-16:1, 2-18:1), ER membrane (r_2533), EC 2.7.8.1, 2.7.8.2
   diglyceride (1-16:1, 2-18:1) + CDP-choline => H+ + CMP + phosphatidylcholine (1-16:1, 2-18:1)  (endoplasmic reticulum membrane)
   Genes: RHTO_00276
   Note: Included by getModelFromHomology

444. glycerol-3-phosphate acyltransferase (18:1), ER membrane (r_2311), EC 2.3.1.15, 2.3.1.42
   oleoyl-CoA + glycerol 3-phosphate => CoA + 1-acyl-sn-glycerol 3-phosphate (18:1)  (endoplasmic reticulum membrane)
   Genes: RHTO_03058
   Note: Included by getModelFromHomology

445. 1-acyl-sn-glycerol-3-phosphate acyltransferase (1-18:1, 2-16:1), ER membrane (r_2338), EC 2.3.1.23, 2.3.1.51
   palmitoleoyl-CoA(4-) + 1-acyl-sn-glycerol 3-phosphate (18:1) => CoA + phosphatidate (1-18:1, 2-16:1)  (endoplasmic reticulum membrane)
   Genes: RHTO_05332
   Note: Included by getModelFromHomology

446. PA phosphatase (1-18:1, 2-16:1), ER membrane (r_2350), EC 3.1.3.4
   H2O + phosphatidate (1-18:1, 2-16:1) => phosphate + diglyceride (1-18:1, 2-16:1)  (endoplasmic reticulum membrane)
   Genes: RHTO_04894
   Note: Included by getModelFromHomology

447. DAG kinase (1-18:1, 2-16:1), ER membrane (r_2515), EC 2.7.1.174
   diglyceride (1-18:1, 2-16:1) + CTP => H+ + phosphatidate (1-18:1, 2-16:1) + CDP  (endoplasmic reticulum membrane)
   Genes: RHTO_06970
   Note: Included by getModelFromHomology

448. CDP-diacylglycerol synthase (1-18:1, 2-16:1), ER membrane (r_2435), EC 2.7.7.41
   H+ + phosphatidate (1-18:1, 2-16:1) + CTP <=> diphosphate + CDP-diacylglycerol (1-18:1, 2-16:1)  (endoplasmic reticulum membrane)
   Genes: RHTO_01718
   Note: Included by getModelFromHomology

449. PS synthase (1-18:1, 2-16:1), ER membrane (r_2449), EC 2.7.8.8
   CDP-diacylglycerol (1-18:1, 2-16:1) + L-serine => H+ + CMP + phosphatidyl-L-serine (1-18:1, 2-16:1)  (endoplasmic reticulum membrane)
   Genes: RHTO_00574
   Note: Included by getModelFromHomology

450. ethanolaminephosphotransferase (1-18:1, 2-16:1), ER membrane (r_2523), EC 2.7.8.1, 2.7.8.2
   diglyceride (1-18:1, 2-16:1) + CDP-ethanolamine => H+ + CMP + phosphatidylethanolamine (1-18:1, 2-16:1)  (endoplasmic reticulum membrane)
   Genes: RHTO_00276
   Note: Included by getModelFromHomology

451. PE methyltransferase (1-18:1, 2-16:1), ER membrane (r_2491), EC 2.1.1.17, 2.1.1.71
   S-adenosyl-L-methionine + phosphatidylethanolamine (1-18:1, 2-16:1) => H+ + S-adenosyl-L-homocysteine + phosphatidyl-N-methylethanolamine (1-18:1, 2-16:1)  (endoplasmic reticulum membrane)
   Genes: RHTO_03719 or RHTO_03783
   Note: Included by getModelFromHomology

452. phosphatidyl-N-methylethanolamine methyltransferase (1-18:1, 2-16:1), ER membrane (r_2499), EC 2.1.1.17, 2.1.1.71
   S-adenosyl-L-methionine + phosphatidyl-N-methylethanolamine (1-18:1, 2-16:1) => H+ + S-adenosyl-L-homocysteine + phosphatidyl-N,N-dimethylethanolamine (1-18:1, 2-16:1)  (endoplasmic reticulum membrane)
   Genes: RHTO_03783
   Note: Included by getModelFromHomology

453. phosphatidyl-N,N-dimethylethanolamine methyltransferase (1-18:1, 2-16:1), ER membrane (r_2507), EC 2.1.1.17, 2.1.1.71
   S-adenosyl-L-methionine + phosphatidyl-N,N-dimethylethanolamine (1-18:1, 2-16:1) => H+ + S-adenosyl-L-homocysteine + phosphatidylcholine (1-18:1, 2-16:1)  (endoplasmic reticulum membrane)
   Genes: RHTO_03783
   Note: Included by getModelFromHomology

454. cholinephosphotransferase (1-18:1, 2-16:1), ER membrane (r_2531), EC 2.7.8.1, 2.7.8.2
   diglyceride (1-18:1, 2-16:1) + CDP-choline => H+ + CMP + phosphatidylcholine (1-18:1, 2-16:1)  (endoplasmic reticulum membrane)
   Genes: RHTO_00276
   Note: Included by getModelFromHomology

455. 1-acyl-sn-glycerol-3-phosphate acyltransferase (1-18:1, 2-18:1), ER membrane (r_2339), EC 2.3.1.23, 2.3.1.51
   oleoyl-CoA + 1-acyl-sn-glycerol 3-phosphate (18:1) => CoA + phosphatidate (1-18:1, 2-18:1)  (endoplasmic reticulum membrane)
   Genes: RHTO_05332 or RHTO_06718
   Note: Included by getModelFromHomology

456. PA phosphatase (1-18:1, 2-18:1), ER membrane (r_2351), EC 3.1.3.4
   H2O + phosphatidate (1-18:1, 2-18:1) => phosphate + diglyceride (1-18:1, 2-18:1)  (endoplasmic reticulum membrane)
   Genes: RHTO_04894
   Note: Included by getModelFromHomology

457. DAG kinase (1-18:1, 2-18:1), ER membrane (r_2519), EC 2.7.1.174
   diglyceride (1-18:1, 2-18:1) + CTP => H+ + phosphatidate (1-18:1, 2-18:1) + CDP  (endoplasmic reticulum membrane)
   Genes: RHTO_06970
   Note: Included by getModelFromHomology

458. CDP-diacylglycerol synthase (1-18:1, 2-18:1), ER membrane (r_2439), EC 2.7.7.41
   H+ + phosphatidate (1-18:1, 2-18:1) + CTP <=> diphosphate + CDP-diacylglycerol (1-18:1, 2-18:1)  (endoplasmic reticulum membrane)
   Genes: RHTO_01718
   Note: Included by getModelFromHomology

459. PS synthase (1-18:1, 2-18:1), ER membrane (r_2453), EC 2.7.8.8
   CDP-diacylglycerol (1-18:1, 2-18:1) + L-serine => H+ + CMP + phosphatidyl-L-serine (1-18:1, 2-18:1)  (endoplasmic reticulum membrane)
   Genes: RHTO_00574
   Note: Included by getModelFromHomology

460. ethanolaminephosphotransferase (1-18:1, 2-18:1), ER membrane (r_2527), EC 2.7.8.1, 2.7.8.2
   diglyceride (1-18:1, 2-18:1) + CDP-ethanolamine => H+ + CMP + phosphatidylethanolamine (1-18:1, 2-18:1)  (endoplasmic reticulum membrane)
   Genes: RHTO_00276
   Note: Included by getModelFromHomology

461. PE methyltransferase (1-18:1, 2-18:1), ER membrane (r_2495), EC 2.1.1.17, 2.1.1.71
   S-adenosyl-L-methionine + phosphatidylethanolamine (1-18:1, 2-18:1) => H+ + S-adenosyl-L-homocysteine + phosphatidyl-N-methylethanolamine (1-18:1, 2-18:1)  (endoplasmic reticulum membrane)
   Genes: RHTO_03719 or RHTO_03783
   Note: Included by getModelFromHomology

462. phosphatidyl-N-methylethanolamine methyltransferase (1-18:1, 2-18:1), ER membrane (r_2503), EC 2.1.1.17, 2.1.1.71
   S-adenosyl-L-methionine + phosphatidyl-N-methylethanolamine (1-18:1, 2-18:1) => H+ + S-adenosyl-L-homocysteine + phosphatidyl-N,N-dimethylethanolamine (1-18:1, 2-18:1)  (endoplasmic reticulum membrane)
   Genes: RHTO_03783
   Note: Included by getModelFromHomology

463. phosphatidyl-N,N-dimethylethanolamine methyltransferase (1-18:1, 2-18:1), ER membrane (r_2511), EC 2.1.1.17, 2.1.1.71
   S-adenosyl-L-methionine + phosphatidyl-N,N-dimethylethanolamine (1-18:1, 2-18:1) => H+ + S-adenosyl-L-homocysteine + phosphatidylcholine (1-18:1, 2-18:1)  (endoplasmic reticulum membrane)
   Genes: RHTO_03783
   Note: Included by getModelFromHomology

464. cholinephosphotransferase (1-18:1, 2-18:1), ER membrane (r_2535), EC 2.7.8.1, 2.7.8.2
   diglyceride (1-18:1, 2-18:1) + CDP-choline => H+ + CMP + phosphatidylcholine (1-18:1, 2-18:1)  (endoplasmic reticulum membrane)
   Genes: RHTO_00276
   Note: Included by getModelFromHomology

465. dihydroxyacetone phosphate acyltransferase (16:1), ER membrane (r_2313), EC 2.3.1.15, 2.3.1.42
   palmitoleoyl-CoA(4-) + dihydroxyacetone phosphate => CoA + acylglycerone phosphate (16:1)  (endoplasmic reticulum membrane)
   Genes: RHTO_03058
   Note: Included by getModelFromHomology

466. dihydroxyacetone phosphate acyltransferase (18:1), ER membrane (r_2315), EC 2.3.1.15, 2.3.1.42
   oleoyl-CoA + dihydroxyacetone phosphate => CoA + acylglycerone phosphate (18:1)  (endoplasmic reticulum membrane)
   Genes: RHTO_03058
   Note: Included by getModelFromHomology

467. glycerol-3-phosphate acyltransferase (16:0), lipid particle (r_2316), EC 2.3.1.15, 2.3.1.42
   glycerol 3-phosphate + palmitoyl-CoA => CoA + 1-acyl-sn-glycerol 3-phosphate (16:0)  (lipid particle)
   Genes: RHTO_03058
   Note: Included by getModelFromHomology

468. 1-acyl-sn-glycerol-3-phosphate acyltransferase (1-16:0, 2-18:1), lipid particle (r_2340), EC 2.3.1.51, 3.1.1.3
   oleoyl-CoA + 1-acyl-sn-glycerol 3-phosphate (16:0) => CoA + phosphatidate (1-16:0, 2-18:1)  (lipid particle)
   Genes: RHTO_06718
   Note: Included by getModelFromHomology

469. glycerol-3-phosphate acyltransferase (16:1), lipid particle (r_2317), EC 2.3.1.15, 2.3.1.42
   glycerol 3-phosphate + palmitoleoyl-CoA(4-) => CoA + 1-acyl-sn-glycerol 3-phosphate (16:1)  (lipid particle)
   Genes: RHTO_03058
   Note: Included by getModelFromHomology

470. 1-acyl-sn-glycerol-3-phosphate acyltransferase (1-16:1, 2-18:1), lipid particle (r_2341), EC 2.3.1.51, 3.1.1.3
   oleoyl-CoA + 1-acyl-sn-glycerol 3-phosphate (16:1) => CoA + phosphatidate (1-16:1, 2-18:1)  (lipid particle)
   Genes: RHTO_06718
   Note: Included by getModelFromHomology

471. glycerol-3-phosphate acyltransferase (18:0), lipid particle (r_2318), EC 2.3.1.15, 2.3.1.42
   glycerol 3-phosphate + stearoyl-CoA => CoA + 1-acyl-sn-glycerol 3-phosphate (18:0)  (lipid particle)
   Genes: RHTO_03058
   Note: Included by getModelFromHomology

472. 1-acyl-sn-glycerol-3-phosphate acyltransferase (1-18:0, 2-18:1), lipid particle (r_2342), EC 2.3.1.51, 3.1.1.3
   oleoyl-CoA + 1-acyl-sn-glycerol 3-phosphate (18:0) => CoA + phosphatidate (1-18:0, 2-18:1)  (lipid particle)
   Genes: RHTO_06718
   Note: Included by getModelFromHomology

473. glycerol-3-phosphate acyltransferase (18:1), lipid particle (r_2319), EC 2.3.1.15, 2.3.1.42
   glycerol 3-phosphate + oleoyl-CoA => CoA + 1-acyl-sn-glycerol 3-phosphate (18:1)  (lipid particle)
   Genes: RHTO_03058
   Note: Included by getModelFromHomology

474. 1-acyl-sn-glycerol-3-phosphate acyltransferase (1-18:1, 2-18:1), lipid particle (r_2343), EC 2.3.1.51, 3.1.1.3
   oleoyl-CoA + 1-acyl-sn-glycerol 3-phosphate (18:1) => CoA + phosphatidate (1-18:1, 2-18:1)  (lipid particle)
   Genes: RHTO_06718
   Note: Included by getModelFromHomology

475. dihydroxyacetone phosphate acyltransferase (16:0), lipid particle (r_2320), EC 2.3.1.15, 2.3.1.42
   dihydroxyacetone phosphate + palmitoyl-CoA => CoA + acylglycerone phosphate (16:0)  (lipid particle)
   Genes: RHTO_03058
   Note: Included by getModelFromHomology

476. dihydroxyacetone phosphate acyltransferase (16:1), lipid particle (r_2321), EC 2.3.1.15, 2.3.1.42
   dihydroxyacetone phosphate + palmitoleoyl-CoA(4-) => CoA + acylglycerone phosphate (16:1)  (lipid particle)
   Genes: RHTO_03058
   Note: Included by getModelFromHomology

477. dihydroxyacetone phosphate acyltransferase (18:0), lipid particle (r_2322), EC 2.3.1.15, 2.3.1.42
   dihydroxyacetone phosphate + stearoyl-CoA => CoA + acylglycerone phosphate (18:0)  (lipid particle)
   Genes: RHTO_03058
   Note: Included by getModelFromHomology

478. dihydroxyacetone phosphate acyltransferase (18:1), lipid particle (r_2323), EC 2.3.1.15, 2.3.1.42
   dihydroxyacetone phosphate + oleoyl-CoA => CoA + acylglycerone phosphate (18:1)  (lipid particle)
   Genes: RHTO_03058
   Note: Included by getModelFromHomology

479. CDP-diacylglycerol synthase (1-16:0, 2-16:1), mitochondrial membrane (r_2440), EC 2.7.7.41
   phosphatidate (1-16:0, 2-16:1) + CTP + H+ <=> diphosphate + CDP-diacylglycerol (1-16:0, 2-16:1)  (mitochondrial membrane)
   Genes: RHTO_01718
   Note: Included by getModelFromHomology

480. CDP-diacylglycerol synthase (1-16:1, 2-16:1), mitochondrial membrane (r_2441), EC 2.7.7.41
   CTP + H+ + phosphatidate (1-16:1, 2-16:1) <=> diphosphate + CDP-diacylglycerol (1-16:1, 2-16:1)  (mitochondrial membrane)
   Genes: RHTO_01718
   Note: Included by getModelFromHomology

481. CDP-diacylglycerol synthase (1-18:0, 2-16:1), mitochondrial membrane (r_2442), EC 2.7.7.41
   CTP + H+ + phosphatidate (1-18:0, 2-16:1) <=> diphosphate + CDP-diacylglycerol (1-18:0, 2-16:1)  (mitochondrial membrane)
   Genes: RHTO_01718
   Note: Included by getModelFromHomology

482. CDP-diacylglycerol synthase (1-18:1, 2-16:1), mitochondrial membrane (r_2443), EC 2.7.7.41
   CTP + H+ + phosphatidate (1-18:1, 2-16:1) <=> diphosphate + CDP-diacylglycerol (1-18:1, 2-16:1)  (mitochondrial membrane)
   Genes: RHTO_01718
   Note: Included by getModelFromHomology

483. CDP-diacylglycerol synthase (1-16:0, 2-18:1), mitochondrial membrane (r_2444), EC 2.7.7.41
   CTP + H+ + phosphatidate (1-16:0, 2-18:1) <=> diphosphate + CDP-diacylglycerol (1-16:0, 2-18:1)  (mitochondrial membrane)
   Genes: RHTO_01718
   Note: Included by getModelFromHomology

484. CDP-diacylglycerol synthase (1-16:1, 2-18:1), mitochondrial membrane (r_2445), EC 2.7.7.41
   CTP + H+ + phosphatidate (1-16:1, 2-18:1) <=> diphosphate + CDP-diacylglycerol (1-16:1, 2-18:1)  (mitochondrial membrane)
   Genes: RHTO_01718
   Note: Included by getModelFromHomology

485. PS decarboxylase (1-16:0, 2-16:1), mitochondrial membrane (r_2464), EC 4.1.1.65
   H+ + phosphatidyl-L-serine (1-16:0, 2-16:1) => CO2 + phosphatidylethanolamine (1-16:0, 2-16:1)  (mitochondrial membrane)
   Genes: RHTO_07534 or RHTO_07994
   Note: Included by getModelFromHomology

486. PS decarboxylase (1-16:1, 2-16:1), mitochondrial membrane (r_2465), EC 4.1.1.65
   H+ + phosphatidyl-L-serine (1-16:1, 2-16:1) => CO2 + phosphatidylethanolamine (1-16:1, 2-16:1)  (mitochondrial membrane)
   Genes: RHTO_07534 or RHTO_07994
   Note: Included by getModelFromHomology

487. PS decarboxylase (1-18:0, 2-16:1), mitochondrial membrane (r_2466), EC 4.1.1.65
   H+ + phosphatidyl-L-serine (1-18:0, 2-16:1) => CO2 + phosphatidylethanolamine (1-18:0, 2-16:1)  (mitochondrial membrane)
   Genes: RHTO_07534 or RHTO_07994
   Note: Included by getModelFromHomology

488. PS decarboxylase (1-18:1, 2-16:1), mitochondrial membrane (r_2467), EC 4.1.1.65
   H+ + phosphatidyl-L-serine (1-18:1, 2-16:1) => CO2 + phosphatidylethanolamine (1-18:1, 2-16:1)  (mitochondrial membrane)
   Genes: RHTO_07534 or RHTO_07994
   Note: Included by getModelFromHomology

489. PS decarboxylase (1-16:0, 2-18:1), mitochondrial membrane (r_2468), EC 4.1.1.65
   H+ + phosphatidyl-L-serine (1-16:0, 2-18:1) => CO2 + phosphatidylethanolamine (1-16:0, 2-18:1)  (mitochondrial membrane)
   Genes: RHTO_07534 or RHTO_07994
   Note: Included by getModelFromHomology

490. PS decarboxylase (1-16:1, 2-18:1), mitochondrial membrane (r_2469), EC 4.1.1.65
   H+ + phosphatidyl-L-serine (1-16:1, 2-18:1) => CO2 + phosphatidylethanolamine (1-16:1, 2-18:1)  (mitochondrial membrane)
   Genes: RHTO_07534 or RHTO_07994
   Note: Included by getModelFromHomology

491. PS decarboxylase (1-18:0, 2-18:1), mitochondrial membrane (r_2470), EC 4.1.1.65
   H+ + phosphatidyl-L-serine (1-18:0, 2-18:1) => CO2 + phosphatidylethanolamine (1-18:0, 2-18:1)  (mitochondrial membrane)
   Genes: RHTO_07534 or RHTO_07994
   Note: Included by getModelFromHomology

492. PS decarboxylase (1-18:1, 2-18:1), mitochondrial membrane (r_2471), EC 4.1.1.65
   H+ + phosphatidyl-L-serine (1-18:1, 2-18:1) => CO2 + phosphatidylethanolamine (1-18:1, 2-18:1)  (mitochondrial membrane)
   Genes: RHTO_07534 or RHTO_07994
   Note: Included by getModelFromHomology

493. PS decarboxylase (1-16:0, 2-16:1), Golgi membrane (r_2472), EC 4.1.1.65
   phosphatidyl-L-serine (1-16:0, 2-16:1) + H+ => CO2 + phosphatidylethanolamine (1-16:0, 2-16:1)  (Golgi membrane)
   Genes: RHTO_01587 or RHTO_03399 or RHTO_07534
   Note: Included by getModelFromHomology

494. PS decarboxylase (1-16:1, 2-16:1), Golgi membrane (r_2473), EC 4.1.1.65
   H+ + phosphatidyl-L-serine (1-16:1, 2-16:1) => CO2 + phosphatidylethanolamine (1-16:1, 2-16:1)  (Golgi membrane)
   Genes: RHTO_01587 or RHTO_03399 or RHTO_07534
   Note: Included by getModelFromHomology

495. PS decarboxylase (1-18:0, 2-16:1), Golgi membrane (r_2474), EC 4.1.1.65
   H+ + phosphatidyl-L-serine (1-18:0, 2-16:1) => CO2 + phosphatidylethanolamine (1-18:0, 2-16:1)  (Golgi membrane)
   Genes: RHTO_01587 or RHTO_03399 or RHTO_07534
   Note: Included by getModelFromHomology

496. PS decarboxylase (1-18:1, 2-16:1), Golgi membrane (r_2475), EC 4.1.1.65
   H+ + phosphatidyl-L-serine (1-18:1, 2-16:1) => CO2 + phosphatidylethanolamine (1-18:1, 2-16:1)  (Golgi membrane)
   Genes: RHTO_01587 or RHTO_03399 or RHTO_07534
   Note: Included by getModelFromHomology

497. PS decarboxylase (1-16:0, 2-18:1), Golgi membrane (r_2476), EC 4.1.1.65
   H+ + phosphatidyl-L-serine (1-16:0, 2-18:1) => CO2 + phosphatidylethanolamine (1-16:0, 2-18:1)  (Golgi membrane)
   Genes: RHTO_01587 or RHTO_03399 or RHTO_07534
   Note: Included by getModelFromHomology

498. PS decarboxylase (1-16:1, 2-18:1), Golgi membrane (r_2477), EC 4.1.1.65
   H+ + phosphatidyl-L-serine (1-16:1, 2-18:1) => CO2 + phosphatidylethanolamine (1-16:1, 2-18:1)  (Golgi membrane)
   Genes: RHTO_01587 or RHTO_03399 or RHTO_07534
   Note: Included by getModelFromHomology

499. PS decarboxylase (1-18:0, 2-18:1), Golgi membrane (r_2478), EC 4.1.1.65
   H+ + phosphatidyl-L-serine (1-18:0, 2-18:1) => CO2 + phosphatidylethanolamine (1-18:0, 2-18:1)  (Golgi membrane)
   Genes: RHTO_01587 or RHTO_03399 or RHTO_07534
   Note: Included by getModelFromHomology

500. PS decarboxylase (1-18:1, 2-18:1), Golgi membrane (r_2479), EC 4.1.1.65
   H+ + phosphatidyl-L-serine (1-18:1, 2-18:1) => CO2 + phosphatidylethanolamine (1-18:1, 2-18:1)  (Golgi membrane)
   Genes: RHTO_01587 or RHTO_03399 or RHTO_07534
   Note: Included by getModelFromHomology

501. PS decarboxylase (1-16:0, 2-16:1), vacuolar membrane (r_2480), EC 4.1.1.65
   phosphatidyl-L-serine (1-16:0, 2-16:1) + H+ => CO2 + phosphatidylethanolamine (1-16:0, 2-16:1)  (vacuolar membrane)
   Genes: RHTO_01587 or RHTO_03399 or RHTO_07534
   Note: Included by getModelFromHomology

502. PS decarboxylase (1-16:1, 2-16:1), vacuolar membrane (r_2481), EC 4.1.1.65
   H+ + phosphatidyl-L-serine (1-16:1, 2-16:1) => CO2 + phosphatidylethanolamine (1-16:1, 2-16:1)  (vacuolar membrane)
   Genes: RHTO_01587 or RHTO_03399 or RHTO_07534
   Note: Included by getModelFromHomology

503. PS decarboxylase (1-18:0, 2-16:1), vacuolar membrane (r_2482), EC 4.1.1.65
   H+ + phosphatidyl-L-serine (1-18:0, 2-16:1) => CO2 + phosphatidylethanolamine (1-18:0, 2-16:1)  (vacuolar membrane)
   Genes: RHTO_01587 or RHTO_03399 or RHTO_07534
   Note: Included by getModelFromHomology

504. PS decarboxylase (1-18:1, 2-16:1), vacuolar membrane (r_2483), EC 4.1.1.65
   H+ + phosphatidyl-L-serine (1-18:1, 2-16:1) => CO2 + phosphatidylethanolamine (1-18:1, 2-16:1)  (vacuolar membrane)
   Genes: RHTO_01587 or RHTO_03399 or RHTO_07534
   Note: Included by getModelFromHomology

505. PS decarboxylase (1-16:0, 2-18:1), vacuolar membrane (r_2484), EC 4.1.1.65
   H+ + phosphatidyl-L-serine (1-16:0, 2-18:1) => CO2 + phosphatidylethanolamine (1-16:0, 2-18:1)  (vacuolar membrane)
   Genes: RHTO_01587 or RHTO_03399 or RHTO_07534
   Note: Included by getModelFromHomology

506. PS decarboxylase (1-16:1, 2-18:1), vacuolar membrane (r_2485), EC 4.1.1.65
   H+ + phosphatidyl-L-serine (1-16:1, 2-18:1) => CO2 + phosphatidylethanolamine (1-16:1, 2-18:1)  (vacuolar membrane)
   Genes: RHTO_01587 or RHTO_03399 or RHTO_07534
   Note: Included by getModelFromHomology

507. PS decarboxylase (1-18:0, 2-18:1), vacuolar membrane (r_2486), EC 4.1.1.65
   H+ + phosphatidyl-L-serine (1-18:0, 2-18:1) => CO2 + phosphatidylethanolamine (1-18:0, 2-18:1)  (vacuolar membrane)
   Genes: RHTO_01587 or RHTO_03399 or RHTO_07534
   Note: Included by getModelFromHomology

508. PS decarboxylase (1-18:1, 2-18:1), vacuolar membrane (r_2487), EC 4.1.1.65
   H+ + phosphatidyl-L-serine (1-18:1, 2-18:1) => CO2 + phosphatidylethanolamine (1-18:1, 2-18:1)  (vacuolar membrane)
   Genes: RHTO_01587 or RHTO_03399 or RHTO_07534
   Note: Included by getModelFromHomology

509. PC phospholipase D (1-16:0, 2-16:1), cell envelope (r_3104), EC 3.1.4.4
   phosphatidylcholine (1-16:0, 2-16:1) + H2O => choline + H+ + phosphatidate (1-16:0, 2-16:1)  (cell envelope)
   Genes: RHTO_04526 or RHTO_05769
   Note: Included by getModelFromHomology

510. PC phospholipase D (1-16:1, 2-16:1), cell envelope (r_3105), EC 3.1.4.4
   H2O + phosphatidylcholine (1-16:1, 2-16:1) => choline + H+ + phosphatidate (1-16:1, 2-16:1)  (cell envelope)
   Genes: RHTO_04526 or RHTO_05769
   Note: Included by getModelFromHomology

511. PC phospholipase D (1-18:0, 2-16:1), cell envelope (r_3106), EC 3.1.4.4
   H2O + phosphatidylcholine (1-18:0, 2-16:1) => choline + H+ + phosphatidate (1-18:0, 2-16:1)  (cell envelope)
   Genes: RHTO_04526 or RHTO_05769
   Note: Included by getModelFromHomology

512. PC phospholipase D (1-18:1, 2-16:1), cell envelope (r_3107), EC 3.1.4.4
   H2O + phosphatidylcholine (1-18:1, 2-16:1) => choline + H+ + phosphatidate (1-18:1, 2-16:1)  (cell envelope)
   Genes: RHTO_04526 or RHTO_05769
   Note: Included by getModelFromHomology

513. PC phospholipase D (1-16:0, 2-18:1), cell envelope (r_3108), EC 3.1.4.4
   H2O + phosphatidylcholine (1-16:0, 2-18:1) => choline + H+ + phosphatidate (1-16:0, 2-18:1)  (cell envelope)
   Genes: RHTO_04526 or RHTO_05769
   Note: Included by getModelFromHomology

514. PC phospholipase D (1-16:1, 2-18:1), cell envelope (r_3109), EC 3.1.4.4
   H2O + phosphatidylcholine (1-16:1, 2-18:1) => choline + H+ + phosphatidate (1-16:1, 2-18:1)  (cell envelope)
   Genes: RHTO_04526 or RHTO_05769
   Note: Included by getModelFromHomology

515. PC phospholipase D (1-18:0, 2-18:1), cell envelope (r_3110), EC 3.1.4.4
   H2O + phosphatidylcholine (1-18:0, 2-18:1) => choline + H+ + phosphatidate (1-18:0, 2-18:1)  (cell envelope)
   Genes: RHTO_04526 or RHTO_05769
   Note: Included by getModelFromHomology

516. PC phospholipase D (1-18:1, 2-18:1), cell envelope (r_3111), EC 3.1.4.4
   H2O + phosphatidylcholine (1-18:1, 2-18:1) => choline + H+ + phosphatidate (1-18:1, 2-18:1)  (cell envelope)
   Genes: RHTO_04526 or RHTO_05769
   Note: Included by getModelFromHomology

517. DGPP phosphatase (1-16:0, 2-16:1), vacuolar membrane (r_3224), EC 3.1.3.4, 3.1.3.81
   H2O + 1,2-diacylglycerol 3-diphosphate (1-16:0, 2-16:1) => phosphatidate (1-16:0, 2-16:1) + phosphate + H+  (vacuolar membrane)
   Genes: RHTO_05653 or RHTO_06122
   Note: Included by getModelFromHomology

518. PA phosphatase (1-16:0, 2-16:1), vacuolar membrane (r_2352), EC 3.1.3.4, 3.1.3.81
   phosphatidate (1-16:0, 2-16:1) + H2O => phosphate + diglyceride (1-16:0, 2-16:1)  (vacuolar membrane)
   Genes: RHTO_05653 or RHTO_06122
   Note: Included by getModelFromHomology

519. DGPP phosphatase (1-16:1, 2-16:1), vacuolar membrane (r_3225), EC 3.1.3.4, 3.1.3.81
   H2O + 1,2-diacylglycerol 3-diphosphate (1-16:1, 2-16:1) => phosphate + phosphatidate (1-16:1, 2-16:1) + H+  (vacuolar membrane)
   Genes: RHTO_05653 or RHTO_06122
   Note: Included by getModelFromHomology

520. PA phosphatase (1-16:1, 2-16:1), vacuolar membrane (r_2354), EC 3.1.3.4, 3.1.3.81
   H2O + phosphatidate (1-16:1, 2-16:1) => phosphate + diglyceride (1-16:1, 2-16:1)  (vacuolar membrane)
   Genes: RHTO_05653 or RHTO_06122
   Note: Included by getModelFromHomology

521. DGPP phosphatase (1-18:0, 2-16:1), vacuolar membrane (r_3226), EC 3.1.3.4, 3.1.3.81
   H2O + 1,2-diacylglycerol 3-diphosphate (1-18:0, 2-16:1) => phosphate + phosphatidate (1-18:0, 2-16:1) + H+  (vacuolar membrane)
   Genes: RHTO_05653 or RHTO_06122
   Note: Included by getModelFromHomology

522. PA phosphatase (1-18:0, 2-16:1), vacuolar membrane (r_2356), EC 3.1.3.4, 3.1.3.81
   H2O + phosphatidate (1-18:0, 2-16:1) => phosphate + diglyceride (1-18:0, 2-16:1)  (vacuolar membrane)
   Genes: RHTO_05653 or RHTO_06122
   Note: Included by getModelFromHomology

523. DGPP phosphatase (1-18:1, 2-16:1), vacuolar membrane (r_3227), EC 3.1.3.4, 3.1.3.81
   H2O + 1,2-diacylglycerol 3-diphosphate (1-18:1, 2-16:1) => phosphate + phosphatidate (1-18:1, 2-16:1) + H+  (vacuolar membrane)
   Genes: RHTO_05653 or RHTO_06122
   Note: Included by getModelFromHomology

524. PA phosphatase (1-18:1, 2-16:1), vacuolar membrane (r_2358), EC 3.1.3.4, 3.1.3.81
   H2O + phosphatidate (1-18:1, 2-16:1) => phosphate + diglyceride (1-18:1, 2-16:1)  (vacuolar membrane)
   Genes: RHTO_05653 or RHTO_06122
   Note: Included by getModelFromHomology

525. DGPP phosphatase (1-16:0, 2-18:1), vacuolar membrane (r_3228), EC 3.1.3.4, 3.1.3.81
   H2O + 1,2-diacylglycerol 3-diphosphate (1-16:0, 2-18:1) => phosphate + phosphatidate (1-16:0, 2-18:1) + H+  (vacuolar membrane)
   Genes: RHTO_05653 or RHTO_06122
   Note: Included by getModelFromHomology

526. PA phosphatase (1-16:0, 2-18:1), vacuolar membrane (r_2353), EC 3.1.3.4, 3.1.3.81
   H2O + phosphatidate (1-16:0, 2-18:1) => phosphate + diglyceride (1-16:0, 2-18:1)  (vacuolar membrane)
   Genes: RHTO_05653 or RHTO_06122
   Note: Included by getModelFromHomology

527. DGPP phosphatase (1-16:1, 2-18:1), vacuolar membrane (r_3229), EC 3.1.3.4, 3.1.3.81
   H2O + 1,2-diacylglycerol 3-diphosphate (1-16:1, 2-18:1) => phosphate + phosphatidate (1-16:1, 2-18:1) + H+  (vacuolar membrane)
   Genes: RHTO_05653 or RHTO_06122
   Note: Included by getModelFromHomology

528. PA phosphatase (1-16:1, 2-18:1), vacuolar membrane (r_2355), EC 3.1.3.4, 3.1.3.81
   H2O + phosphatidate (1-16:1, 2-18:1) => phosphate + diglyceride (1-16:1, 2-18:1)  (vacuolar membrane)
   Genes: RHTO_05653 or RHTO_06122
   Note: Included by getModelFromHomology

529. DGPP phosphatase (1-18:0, 2-18:1), vacuolar membrane (r_3230), EC 3.1.3.4, 3.1.3.81
   H2O + 1,2-diacylglycerol 3-diphosphate (1-18:0, 2-18:1) => phosphate + phosphatidate (1-18:0, 2-18:1) + H+  (vacuolar membrane)
   Genes: RHTO_05653 or RHTO_06122
   Note: Included by getModelFromHomology

530. PA phosphatase (1-18:0, 2-18:1), vacuolar membrane (r_2357), EC 3.1.3.4, 3.1.3.81
   H2O + phosphatidate (1-18:0, 2-18:1) => phosphate + diglyceride (1-18:0, 2-18:1)  (vacuolar membrane)
   Genes: RHTO_05653 or RHTO_06122
   Note: Included by getModelFromHomology

531. DGPP phosphatase (1-18:1, 2-18:1), vacuolar membrane (r_3231), EC 3.1.3.4, 3.1.3.81
   H2O + 1,2-diacylglycerol 3-diphosphate (1-18:1, 2-18:1) => phosphate + phosphatidate (1-18:1, 2-18:1) + H+  (vacuolar membrane)
   Genes: RHTO_05653 or RHTO_06122
   Note: Included by getModelFromHomology

532. PA phosphatase (1-18:1, 2-18:1), vacuolar membrane (r_2359), EC 3.1.3.4, 3.1.3.81
   H2O + phosphatidate (1-18:1, 2-18:1) => phosphate + diglyceride (1-18:1, 2-18:1)  (vacuolar membrane)
   Genes: RHTO_05653 or RHTO_06122
   Note: Included by getModelFromHomology

533. lysoPA phosphatase (16:0), vacuolar membrane (r_3244), EC 3.1.3.4, 3.1.3.81
   H2O + 1-acyl-sn-glycerol 3-phosphate (16:0) => phosphate + 1-monoglyceride (16:0)  (vacuolar membrane)
   Genes: RHTO_05653 or RHTO_06122
   Note: Included by getModelFromHomology

534. lysoPA phosphatase (16:1), vacuolar membrane (r_3245), EC 3.1.3.4, 3.1.3.81
   H2O + 1-acyl-sn-glycerol 3-phosphate (16:1) => phosphate + 1-monoglyceride (16:1)  (vacuolar membrane)
   Genes: RHTO_05653 or RHTO_06122
   Note: Included by getModelFromHomology

535. lysoPA phosphatase (18:0), vacuolar membrane (r_3246), EC 3.1.3.4, 3.1.3.81
   H2O + 1-acyl-sn-glycerol 3-phosphate (18:0) => phosphate + 1-monoglyceride (18:0)  (vacuolar membrane)
   Genes: RHTO_05653 or RHTO_06122
   Note: Included by getModelFromHomology

536. lysoPA phosphatase (18:1), vacuolar membrane (r_3247), EC 3.1.3.4, 3.1.3.81
   H2O + 1-acyl-sn-glycerol 3-phosphate (18:1) => phosphate + 1-monoglyceride (18:1)  (vacuolar membrane)
   Genes: RHTO_05653 or RHTO_06122
   Note: Included by getModelFromHomology

537. TAG lipase (1-16:0, 2-16:1, 3-16:0), lipid particle (r_3264), EC 3.1.1.-, 3.1.1.3
   triglyceride (1-16:0, 2-16:1, 3-16:0) + H2O => H+ + palmitate + diglyceride (1-16:0, 2-16:1)  (lipid particle)
   Genes: RHTO_00361
   Note: Included by getModelFromHomology

538. PE phospholipase A2 (1-16:0, 2-16:1), lipid particle (r_3324), EC 3.1.1.3
   H2O + phosphatidylethanolamine (1-16:0, 2-16:1) => H+ + palmitoleate + 1-acylglycerophosphoethanolamine (16:0)  (lipid particle)
   Genes: RHTO_03931
   Note: Identified from homology, manual curation

539. PE phospholipase A2 (1-16:1, 2-16:1), lipid particle (r_3325), EC 3.1.1.3
   H2O + phosphatidylethanolamine (1-16:1, 2-16:1) => H+ + palmitoleate + 1-acylglycerophosphoethanolamine (16:1)  (lipid particle)
   Genes: RHTO_03931
   Note: Identified from homology, manual curation

540. PE phospholipase A2 (1-18:0, 2-16:1), lipid particle (r_3326), EC 3.1.1.3
   H2O + phosphatidylethanolamine (1-18:0, 2-16:1) => H+ + palmitoleate + 1-acylglycerophosphoethanolamine (18:0)  (lipid particle)
   Genes: RHTO_03931
   Note: Identified from homology, manual curation

541. PE phospholipase A2 (1-18:1, 2-16:1), lipid particle (r_3327), EC 3.1.1.3
   H2O + phosphatidylethanolamine (1-18:1, 2-16:1) => H+ + palmitoleate + 1-acylglycerophosphoethanolamine (18:1)  (lipid particle)
   Genes: RHTO_03931
   Note: Identified from homology, manual curation

542. PE phospholipase A2 (1-16:1, 2-18:1), lipid particle (r_3329), EC 3.1.1.3
   H2O + phosphatidylethanolamine (1-16:1, 2-18:1) => H+ + oleate + 1-acylglycerophosphoethanolamine (16:1)  (lipid particle)
   Genes: RHTO_03931
   Note: Identified from homology, manual curation

543. raffinose invertase (r_4042), EC 5.3.1.16
   raffinose => D-fructose + melibiose  (extracellular)
   Genes: RHTO_00551
   Note: Included by getModelFromHomology

544. asparagine synthase (glutamine-hydrolysing) (r_0211), EC 6.3.5.4
   ATP + H2O + L-aspartate + L-glutamine => AMP + diphosphate + H+ + L-asparagine + L-glutamate  (cytoplasm)
   Genes: RHTO_02759
   Note: Included by getModelFromHomology

545. L-asparaginase (r_0679), EC 3.5.1.1
   H2O + L-asparagine => ammonium + L-aspartate  (cytoplasm)
   Genes: RHTO_01855 or RHTO_07901
   Note: Included by getModelFromHomology

546. aspartate kinase (r_0215), EC 2.7.2.4
   ATP + L-aspartate => 4-phospho-L-aspartate + ADP  (cytoplasm)
   Genes: RHTO_08097
   Note: Included by getModelFromHomology

547. aspartate-semialdehyde dehydrogenase (r_0219), EC 1.2.1.11
   4-phospho-L-aspartate + H+ + NADPH => L-aspartate 4-semialdehyde + NADP(+) + phosphate  (cytoplasm)
   Genes: RHTO_06811
   Note: Included by getModelFromHomology

548. homoserine dehydrogenase (NADH) (r_0546), EC 1.1.1.3
   H+ + L-aspartate 4-semialdehyde + NADH => L-homoserine + NAD  (cytoplasm)
   Genes: RHTO_05602 or RHTO_05802
   Note: Included by getModelFromHomology

549. homoserine kinase (r_0548), EC 2.7.1.39
   ATP + L-homoserine => ADP + H+ + O-phospho-L-homoserine  (cytoplasm)
   Genes: RHTO_02013
   Note: Included by getModelFromHomology

550. threonine synthase (r_1041), EC 4.2.3.1
   H2O + O-phospho-L-homoserine => L-threonine + phosphate  (cytoplasm)
   Genes: RHTO_03928
   Note: Included by getModelFromHomology

551. L-threonine deaminase (r_0692), EC 4.3.1.17, 4.3.1.19
   L-threonine => 2-oxobutanoate + ammonium  (cytoplasm)
   Genes: RHTO_04169
   Note: Included by getModelFromHomology

552. threonine aldolase (r_1040), EC 4.1.2.48
   L-threonine => acetaldehyde + L-glycine  (cytoplasm)
   Genes: RHTO_04175 or RHTO_05159
   Note: Included by getModelFromHomology

553. homoserine dehydrogenase (NADP) (r_0547), EC 1.1.1.3
   H+ + L-aspartate 4-semialdehyde + NADPH => L-homoserine + NADP(+)  (cytoplasm)
   Genes: RHTO_05602 or RHTO_05802
   Note: Included by getModelFromHomology

554. glycerol-3-phosphate dehydrogenase (fad) (r_0490), EC 1.1.5.3
   FAD + glycerol 3-phosphate => dihydroxyacetone phosphate + FADH2  (mitochondrion)
   Genes: RHTO_07665
   Note: Included by getModelFromHomology

555. glycerol-3-phosphate dehydrogenase (NAD) (r_0492), EC 1.1.1.8
   dihydroxyacetone phosphate + H+ + NADH => glycerol 3-phosphate + NAD  (mitochondrion)
   Genes: RHTO_02273 or RHTO_08013
   Note: Included by getModelFromHomology